# L-dopachrome isomerase
EC 5.3.3.12
Class: Isomerases > Intramolecular oxidoreductases > Transposing C=C bonds
Systematic name: L-dopachrome keto-enol isomerase
Also called: dopachrome tautomerase; tyrosinase-related protein 2; TRP-1; TRP2; TRP-2; tyrosinase-related protein-2; dopachrome Delta7,Delta2-isomerase; dopachrome Delta-isomerase; dopachrome conversion factor; dopachrome isomerase; dopachrome oxidoreductase; dopachrome-rearranging enzyme; DCF; DCT; dopachrome keto-enol isomerase; L-dopachrome-methyl ester tautomerase

## Reaction
L-dopachrome = 5,6-dihydroxyindole-2-carboxylate

## Reactions in KEGG
L-Dopachrome <=> 5,6-Dihydroxyindole-2-carboxylate (R03673)

## Substrates
L-dopachrome

## Products
5,6-dihydroxyindole-2-carboxylate

## Pathways
Tyrosine metabolism (map00350)
Metabolic pathways (map01100)

## Comment
A zinc enzyme. Stereospecific for L-dopachrome. Dopachrome methyl ester is a substrate, but dopaminochrome (2,3-dihydroindole-5,6-quinone) is not (see also EC 4.1.1.84, D-dopachrome decarboxylase).

## Orthologs
dopachrome tautomerase (DCE, K22203)
dopachrome tautomerase (DCT, K01827): human DCT

## History
EC 5.3.3.12 created 1992, modified 1999, modified 2005

## References
Solano F et al. Molecular mechanism for catalysis by a new zinc-enzyme, dopachrome tautomerase. Biochem J 313 ( Pt 2):447-53 (1996) PMID:8573077
Pawelek JM. Dopachrome conversion factor functions as an isomerase. Biochem Biophys Res Commun 166:1328-33 (1990) PMID:2106316
Pennock JL et al. Rapid purification and characterization of L-dopachrome-methyl ester tautomerase (macrophage-migration-inhibitory factor) from Trichinella spiralis, Trichuris muris and Brugia pahangi. Biochem J 335 ( Pt 3):495-8 (1998) PMID:9794786
